# PPP1R3B
Type: protein
Organism: Homo sapiens
Identifier: Q86XI6
Protein name: Protein phosphatase 1 regulatory subunit 3B

Targets:
1. PPP1R3B up-regulates GYS1 by binding. PMID 36551183
2. PPP1R3B up-regulates GYS2 by binding. PMID 36551183
3. PPP1R3B up-regulates PP1 (protein family) by binding. PMID 36551183